Reaction: 3-oxopropanoate:NADP+ oxidoreductase (CoA-malonylating)
KEGG reaction R00740

[Equation]
3-Oxopropanoate + CoA + NADP+ <=> Malonyl-CoA + NADPH + H+

[Compounds]
- NADPH (C00005, C21H30N7O17P3)
- NADP+ (C00006, C21H29N7O17P3)
- CoA (C00010, C21H36N7O16P3S)
- H+ (C00080, H)
- Malonyl-CoA (C00083, C24H38N7O19P3S)
- 3-Oxopropanoate (C00222, C3H4O3)

[Substrate-product pairs]
- NADPH / NADP+ (RC00001)
- CoA / Malonyl-CoA (RC00004)
- Malonyl-CoA / 3-Oxopropanoate (RC00184)

[Pathways]
- Propanoate metabolism (map00640)
- Other carbon fixation pathways (map00720)
- Metabolic pathways (map01100)
- Microbial metabolism in diverse environments (map01120)
- Carbon metabolism (map01200)

[Modules]
- Hydroxypropionate-hydroxybutylate cycle (M00375)
- 3-Hydroxypropionate bi-cycle (M00376)

[Enzymes]
- malonyl-CoA reductase (malonate semialdehyde-forming) (EC 1.2.1.75)

[Orthologs]
- malonyl-CoA reductase / 3-hydroxypropionate dehydrogenase (NADP+) (mcr, K14468)
- malonyl-CoA/succinyl-CoA reductase (NADPH) (K15017)

[Cross-references]
- RHEA: 26449
